Automatic matches of the figure's words to Homo sapiens gene names (unchecked): CORD1, ERCC2, AKT1, AKT2, AKT3, PIK3CA, PIK3CB, PIK3CD, PIK3CG, PIK3R3, PIK3R4, PIK3R5, PIK3R6, PIK3R1, PIK3R2, OPRL1

Caption: Graphical abstract. Bupivacaine may cause neuronal oxidative DNA damage. Damaged DNA activates a largely unknown repair mechanism. Our study showed that XPD is closely involved in repairing bupivacaine-induced oxidative DNA damage in neurons. Notably, XPD may be partially regulated by the PI3K/AKT pathway.
Paper: The DNA Repair Enzyme XPD Is Partially Regulated by PI3K/AKT Signaling in the Context of Bupivacaine-Mediated Neuronal DNA Damage. Wei Zhao, et al. Oxid Med Cell Longev. 2021;2021:9925647. PMC8516563, F7
Pathway figure: DNA Repair Enzyme XPD Is Partially Regulated by PI3K/AKT Signaling in the Context of Bupivacaine-Mediated Neuronal DNA Damage
